MNXR161344: Phospholipid: diacylglycerol acyltransferase (16:1(9Z)/20:5(5Z,8Z,11Z,14Z,17Z)/16:0)

Reaction: 1,2-Diacyl-sn-glycerol(16:1(9Z)/20:5(5Z,8Z,11Z,14Z,17Z)) (MNXM1091529) + Phosphatidylcholine(18:1(9Z)/16:0) (MNXM1093763) = 1-18:1(9Z)-2-lysophosphatidylcholine (MNXM1091652) + Triacylglycerol (16:1(9Z)/20:5(5Z,8Z,11Z,14Z,17Z)/16:0) (MNXM1094202)
Not balanced or not checked.

The same reaction in each source database:
- BiGG PLDAGAT_HDE_EPA_PALM_PC_5_c (Phospholipid: diacylglycerol acyltransferase (16:1(9Z)/20:5(5Z,8Z,11Z,14Z,17Z)/16:0)): 1-18:1(9Z)-2-lysophosphatidylcholine + Triacylglycerol (16:1(9Z)/20:5(5Z,8Z,11Z,14Z,17Z)/16:0) = 1,2-Diacyl-sn-glycerol(16:1(9Z)/20:5(5Z,8Z,11Z,14Z,17Z)) + Phosphatidylcholine(18:1(9Z)/16:0)
